Reaction: geranyl-diphosphate diphosphate-lyase (cyclizing, gamma-terpinene-forming)
KEGG reaction R09969

[Equation]
Geranyl diphosphate <=> gamma-Terpinene + Diphosphate

[Compounds]
Diphosphate (C00013, H4P2O7)
Geranyl diphosphate (C00341, C10H20O7P2)
gamma-Terpinene (C09900, C10H16)

[Substrate-product pairs]
Geranyl diphosphate / gamma-Terpinene (RC02790)

[Enzymes]
gamma-terpinene synthase (EC 4.2.3.114)

[Cross-references]
RHEA: 32562
